bifunctional diaminopimelate decarboxylase / aspartate kinase
KEGG ortholog K12526
Symbol: lysAC
EC: 4.1.1.20, 2.7.2.4

## Reactions catalysed
* meso-2,6-Diaminoheptanedioate <=> L-Lysine + CO2 (R00451)
* ATP + L-Aspartate <=> ADP + 4-Phospho-L-aspartate (R00480)

## Pathways
* Glycine, serine and threonine metabolism (map00260)
* Monobactam biosynthesis (map00261)
* Cysteine and methionine metabolism (map00270)
* Lysine biosynthesis (map00300)
* D-Amino acid metabolism (map00470)
* Metabolic pathways (map01100)
* Biosynthesis of secondary metabolites (map01110)
* Microbial metabolism in diverse environments (map01120)
* Biosynthesis of amino acids (map01230)

## Modules
* Lysine biosynthesis, succinyl-DAP pathway, aspartate => lysine (M00016)
* Threonine biosynthesis, aspartate => homoserine => threonine (M00018)
* Lysine biosynthesis, DAP dehydrogenase pathway, aspartate => lysine (M00526)
* Lysine biosynthesis, DAP aminotransferase pathway, aspartate => lysine (M00527)

## Functional classification
* Enzymes > 2. Transferases > 2.7  Transferring phosphorus-containing groups > 2.7.2  Phosphotransferases with a carboxy group as acceptor > 2.7.2.4  aspartate kinase
* Enzymes > 4. Lyases > 4.1  Carbon-carbon lyases > 4.1.1  Carboxy-lyases > 4.1.1.20  diaminopimelate decarboxylase

## Cross-references
* COG: COG0019 COG0527
* GO: 0008836 0004072
